Pathway: tRNA-queuosine biosynthesis
Organism: Thiobacillus denitrificans (strain ATCC 25259 / T1)

Class: tRNA modification

Member: S-adenosylmethionine:tRNA ribosyltransferase-isomerase, gene queA (Tbd_2074), UniProt Q3SH62, EC 2.4.99.17
  7-aminomethyl-7-carbaguanosine(34) in tRNA + S-adenosyl-L-methionine = epoxyqueuosine(34) in tRNA + adenine + L-methionine + 2 H(+) [RHEA:32155]
  Location: Cytoplasm
  Function: Transfers and isomerizes the ribose moiety from AdoMet to the 7-aminomethyl group of 7-deazaguanine (preQ1-tRNA) to give epoxyqueuosine (oQ-tRNA).
  Evidence for the pathway: by sequence model
Member: NADPH-dependent 7-cyano-7-deazaguanine reductase, gene queF (Tbd_1227), UniProt Q3SJI1, EC 1.7.1.13
  7-aminomethyl-7-carbaguanine + 2 NADP(+) = 7-cyano-7-carbaguanine + 2 NADPH + 3 H(+) [RHEA:13409]
  Location: Cytoplasm
  Evidence for the pathway: by sequence model
Member: Queuine tRNA-ribosyltransferase, gene tgt (Tbd_2075), UniProt Q3SH61, EC 2.4.2.29
  7-aminomethyl-7-carbaguanine + guanosine(34) in tRNA = 7-aminomethyl-7-carbaguanosine(34) in tRNA + guanine [RHEA:24104]
  Cofactors: Zn(2+)
  Evidence for the pathway: by sequence model
